Ortholog: streptothricin acetyltransferase
KEGG ortholog K19314
Symbol: sat3
EC: 2.3.-.-

[Functional classification]
KEGG Orthology (KO) > Brite Hierarchies > Protein families: signaling and cellular processes > Antimicrobial resistance genes
Antimicrobial resistance genes > Gene variants > Aminoglycoside resistance genes > Other acetyltransferases

[Cross-references]
COG: COG0454 COG0456

[References]
Tietze E and Brevet J. Nucleotide sequence of the bacterial streptothricin resistance gene sat3. Biochim Biophys Acta 1263:176-8 (1995) PMID:7640311
